Mercury
Mesocricetus auratus, Comparative Toxicogenomics Database, MeSH D008628

Effects on cell and tissue processes:
- Mercury affects cellular response to mercury ion, in Kidney, Cell Line (PMID 8108390)
- MTF1 protein affects the reaction [Mercury affects cellular response to mercury ion], in Kidney, Cell Line (PMID 8108390)
